Relations of Homo sapiens LRRC49 in Comparative Toxicogenomics Database, through Pathway Commons
This database curates links between chemicals and genes. Its gene-to-gene pairs are inferred by rule, often only because both genes are linked to the same chemical, so the cited papers may not show a direct effect.

LRRC49 has its expression controlled by NOG [PMID 27188386].
LRRC49 is affected by (-)-epigallocatechin 3-gallate [PMID 22079256]; 2-palmitoylglycerol [PMID 37199045]; 4,4'-sulfonyldiphenol [PMID 31601247]; Copper [PMID 20971185]; Resveratrol [PMID 19371625]; aflatoxin B1 [PMID 27153756]; benzo[a]pyrene [PMID 20106945, 21632981, 27901495]; bis(2-ethylhexyl) phthalate [PMID 31163220]; bisphenol A [PMID 25047013, 25181051, 31601247]; cyclosporin A [PMID 20106945]; dorsomorphin [PMID 27188386]; doxorubicin [PMID 29803840]; fulvestrant [PMID 31601247]; methyl methanesulfonate [PMID 23649840]; methylmercury chloride [PMID 28001369]; perfluorooctanoic acid [PMID 23146750]; potassium chromate [PMID 22079256]; sunitinib [PMID 31533062]; trichostatin A [PMID 24935251, 26272509, 27188386]; valproic acid [PMID 23527032, 25979313, 29154799].